MNXR194033: reaction in the MetaNetX namespace

Reaction: a lipoprotein (MNXM1136376) [side 1] + H(+) (MNXM1) [side 2] + ADP (MNXM40333) [side 2] + phosphate (MNXM9) [side 2] = a lipoprotein (MNXM1136376) [side 2] + ATP (MNXM3) [side 2] + H2O (WATER) [side 2]
Mass and charge balanced. Transport between compartments.
Compounds:
- a lipoprotein (MNXM1136376; metacycM:Lipoproteins)
- H(+) (MNXM1; mnx:PROTON), H, charge 1, SMILES [H+]
- ADP (MNXM40333; chebi:456216), C10H12N5O10P2, charge -3, SMILES NC1=NC=NC2=C1N=CN2[C@@H]1O[C@H](COP(=O)([O-])OP(=O)([O-])[O-])[C@@H](O)[C@H]1O
- phosphate (MNXM9; chebi:43474), HO4P, charge -2, SMILES [H]OP(=O)([O-])[O-]
- ATP (MNXM3; chebi:30616), C10H12N5O13P3, charge -4, SMILES NC1=NC=NC2=C1N=CN2[C@@H]1O[C@H](COP(=O)([O-])OP(=O)([O-])OP(=O)([O-])[O-])[C@@H](O)[C@H]1O
- H2O (WATER; mnx:WATER), H2O, charge 0, SMILES [H]O[H]

The same reaction in each source database:
- MetaCyc TRANS-RXN-463: a lipoprotein [inside] + ATP [inside] + H2O [inside] => a lipoprotein [outside] + ADP [inside] + phosphate [inside]
